# N-(sulfonatooxy)prop-2-enimidothioate sulfolyase
EC 4.8.1.8
Class: Lyases > Nitrogen-oxygen lyases > Hydro-lyases
Systematic name: N-(sulfonatooxy)prop-2-enimidothioate sulfate-lyase (prop2-enylthiocyanate-forming)
Also called: TFP (gene name) (ambiguous); thiocyanate-forming protein (ambiguous)

Reaction:
- (1) N-(sulfonatooxy)prop-2-enimidothioate = prop-2-enylthiocyanate + sulfate
- (2) N-(sulfonatooxy)prop-2-enimidothioate = 2-(thiiran-2-yl)acetonitrile + sulfate

Reactions in KEGG:
- N-(Sulfonatooxy)prop-2-enimidothioate <=> Prop-2-enylthiocyanate + Sulfate (R13133)
- N-(Sulfonatooxy)prop-2-enimidothioate <=> 2-(Thiiran-2-yl)acetonitrile + Sulfate (R13134)
- N-(Sulfonatooxy)alkanimidothioate <=> Epithionitrile + Sulfate (R13785)
- N-(Sulfonatooxy)alkanimidothioate <=> Thiocyanate + Sulfate (R13784)

Substrates:
- N-(sulfonatooxy)prop-2-enimidothioate

Products:
- prop-2-enylthiocyanate; sulfate; 2-(thiiran-2-yl)acetonitrile

Comment:
- The enzyme, characterized from the plant Thlaspi arvense, is involved in the breakdown of the glucosinolate sinigrin. Depending on the substrate, it can also form simple nitrile-containing products. cf. EC 4.8.1.5, thiohydroximate-O-sulfate sulfate/sulfur-lyase (nitrile-forming) and EC 4.8.1.6, N-(sulfonatooxy)alkenimidothioic acid sulfate-lyase (epithionitrile-forming).

Orthologs:
- N-(sulfonatooxy)prop-2-enimidothioate sulfolyase (TFP, K26383)

History:
- EC 4.8.1.8 created 2022

References:
- Kuchernig JC et al. A thiocyanate-forming protein generates multiple products upon allylglucosinolate breakdown in Thlaspi arvense. Phytochemistry 72:1699-709 (2011) PMID:21783213
- Gumz F et al. The crystal structure of the thiocyanate-forming protein from Thlaspi arvense, a kelch protein involved in glucosinolate breakdown. Plant Mol Biol 89:67-81 (2015) PMID:26260516
- Eisenschmidt-Bonn D et al. Structural diversification during glucosinolate breakdown: mechanisms of thiocyanate, epithionitrile and simple nitrile formation. Plant J 99:329-343 (2019) PMID:30900313
